EC 1.4.3.22: diamine oxidase (BRENDA) (part 3 of 5)

Lamplot, Z.; Sebela, M.; Frycak, P.; Longu, S.; Padiglia, A.; Medda, R.; Floris, G.; Pec, P. Reactions of plant copper/topaquinone amine oxidases with N6-aminoalkyl derivatives of adenine (2005), J. Enzyme Inhib. Med. Chem., 20, 143-151.
Organisms: Euphorbia characias, Lathyrus sativus, Lens culinaris
Substrates and products: N6-(4-amino-trans-but-2-enyl)adenine + H2O + O2 -> ? [Lathyrus sativus, Lens culinaris, Euphorbia characias]; N6-(4-aminobutyl)adenine + H2O + O2 -> ? [Lathyrus sativus, Lens culinaris, Euphorbia characias]; putrescine + H2O + O2 -> ? [Lathyrus sativus, Lens culinaris, Euphorbia characias]
Inhibitors (-): N6-(3-aminopropyl)adenine (noncompetitive) [Euphorbia characias]; N6-(3-aminopropyl)adenine (competitive) [Lathyrus sativus, Lens culinaris]; N6-(4-amino-cis-but-2-enyl)adenine (noncompetitive) [Euphorbia characias]; N6-(4-amino-cis-but-2-enyl)adenine (competitive) [Lathyrus sativus, Lens culinaris]
Ki: 0.02 mM for N6-(3-aminopropyl)adenine [Lathyrus sativus, Lens culinaris]; 0.2 mM for N6-(4-amino-cis-but-2-enyl)adenine [Lathyrus sativus]; 0.21 mM for N6-(4-amino-cis-but-2-enyl)adenine [Lens culinaris]; 0.48 mM for N6-(4-amino-cis-but-2-enyl)adenine [Euphorbia characias]; 0.62 mM for N6-(3-aminopropyl)adenine [Euphorbia characias]
KM: 0.15 mM for N6-(4-amino-trans-but-2-enyl)adenine (pH 7.0, 30°C) [Lens culinaris]; 0.2 mM for putrescine (pH 7.0, 30°C) [Lens culinaris, Euphorbia characias]; 0.2 mM for N6-(4-amino-trans-but-2-enyl)adenine (pH 7.0, 30°C) [Euphorbia characias]; 0.25 mM for N6-(4-aminobutyl)adenine (pH 7.0, 30°C) [Euphorbia characias]; 0.3 mM for putrescine (pH 7.0, 30°C) [Lathyrus sativus]; 0.33 mM for N6-(4-amino-trans-but-2-enyl)adenine (pH 7.0, 30°C) [Lathyrus sativus]; 0.48 mM for N6-(4-aminobutyl)adenine (pH 7.0, 30°C) [Lathyrus sativus]; 0.77 mM for N6-(4-aminobutyl)adenine (pH 7.0, 30°C) [Lens culinaris]
Source tissue: seedling [Lathyrus sativus, Lens culinaris, Euphorbia characias]
Names used: ELAO [Euphorbia characias]; GPAO [Lathyrus sativus]; LSAO [Lens culinaris]

Bertini, V.; Buffoni, F.; Ignesti, G.; Picci, N.; Trombino, S.; Iemma, F.; Alfei, S.; Pocci, M.; Lucchesini, F.; De Munno, A. Alkylamino derivatives of 4-aminomethylpyridine as inhibitors of copper-containing amine oxidases (2005), J. Med. Chem., 48, 664-670.
Organisms: Sus scrofa
Protein: AOC1 (Q9TRC7)
Substrates and products: 4-aminomethylpyridine dihydrochloride + H2O + O2 -> ? (8% substrate activity of 1 mM 4-aminomethylpyridine dihydrochloride as percentage of the activity of the best substrate (putrescine, 1 mM) for various amine oxidases); benzylamine + H2O + O2 -> benzaldehyde + NH3 + H2O2; putrescine + H2O + O2 -> ?
Inhibitors (-): 1-(3,5-diethoxypyridin-4-yl)methanamine dihydrochloride; 1-[3,5-bis(ethylsulfanyl)pyridin-4-yl]methanamine dihydrochloride; 1-[3,5-bis(tert-butylsulfanyl)pyridin-4-yl]methanamine dihydrochloride; 1-[3-(benzyloxy)-5-ethoxypyridin-4-yl]methanamine dihydrochloride; 2-ethylaminobenzylamine dihydrochloride; 2-methylaminobenzylamine dihydrochloride; 3,3'-[[4-(aminomethyl)pyridine-3,5-diyl]bis(oxy)]dipropan-1-ol dihydrochloride; 3-(1-piperidinyl)-4-aminomethylpyridine dihydrochloride hemihydrate; 3-amino-4-aminomethylpyridine dihydrochloride; 3-cycloheptylamino-4-aminomethylpyridine dihydrochloride monohydrate; 3-cyclohexylamino-4-aminomethylpyridine dihydrochloride monohydrate; 3-cyclohexylmethylamino-4-aminomethylpyridine dihydrochloride monohydrate; 3-cyclopentylamino-4-aminomethylpyridine dihydrochloride hemihydrate; 3-cyclopropylamino-4-aminomethylpyridine dihydrochloride sesquihydrate; 3-ethylamino-4-aminomethylpyridine dihydrochloride; 3-methylamino-4-aminomethylpyridine dihydrochloride; 3-[(1-methylethyl)amino]-4-aminomethylpyridine dihydrochloride; 4,4'-[[4-(aminomethyl)pyridine-3,5-diyl]bis(oxy)]dibutan-1-ol dihydrochloride; 4-(aminomethyl)-N,N'-bis(1-methylethyl)pyridine-3,5-diamine dihydrochloride; 4-(aminomethyl)-N,N'-dibutylpyridine-3,5-diamine dihydrochloride; 4-(aminomethyl)-N,N'-diethylpyridine-3,5-diamine dihydrochloride; 4-(aminomethyl)-N,N'-dimethylpyridine-3,5-diamine dihydrochloride; 4-(aminomethyl)-N-methylpyridine-3,5-diamine dihydrochloride; alkylamino derivatives of 4-aminomethylpyridine, substrate-like, reversible inhibitors
IC50: above 1.0 mM for 1-(3,5-diethoxypyridin-4-yl)methanamine dihydrochloride, 3,3'-[[4-(aminomethyl)pyridine-3,5-diyl]bis(oxy)]dipropan-1-ol dihydrochloride, 4,4'-[[4-(aminomethyl)pyridine-3,5-diyl]bis(oxy)]dibutan-1-ol dihydrochloride, 1-[3-(benzyloxy)-5-ethoxypyridin-4-yl]methanamine dihydrochloride, 1-[3,5-bis(tert-butylsulfanyl)pyridin-4-yl]methanamine dihydrochloride and above 0.1 mM for 3-(1-piperidinyl)-4-aminomethylpyridine dihydrochloride hemihydrate, 2-methylaminobenzylamine dihydrochloride, and 2-ethylaminobenzylamine dihydrochloride; 0.000016 mM for 3-methylamino-4-aminomethylpyridine dihydrochloride; 0.00003 mM for 3-amino-4-aminomethylpyridine dihydrochloride; 0.00005 mM for 3-ethylamino-4-aminomethylpyridine dihydrochloride; 0.000061 mM for 4-(aminomethyl)-N,N'-dimethylpyridine-3,5-diamine dihydrochloride; 0.00012 mM for 4-(aminomethyl)-N-methylpyridine-3,5-diamine dihydrochloride; 0.001 mM for 4-(aminomethyl)-N,N'-bis(1-methylethyl)pyridine-3,5-diamine dihydrochloride; 0.0025 mM for 4-(aminomethyl)-N,N'-diethylpyridine-3,5-diamine dihydrochloride; 0.01 mM for 4-(aminomethyl)-N,N'-dibutylpyridine-3,5-diamine dihydrochloride; 0.016 mM for 3-[(1-methylethyl)amino]-4-aminomethylpyridine dihydrochloride; 0.016 mM for 3-cyclohexylamino-4-aminomethylpyridine dihydrochloride monohydrate; 0.018 mM for 3-cycloheptylamino-4-aminomethylpyridine dihydrochloride monohydrate; 0.019 mM for 3-cyclopentylamino-4-aminomethylpyridine dihydrochloride hemihydrate; 0.05 mM for 3-cyclohexylmethylamino-4-aminomethylpyridine dihydrochloride monohydrate; 0.05 mM for 3-cyclopropylamino-4-aminomethylpyridine dihydrochloride sesquihydrate; 1 mM for 1-[3,5-bis(ethylsulfanyl)pyridin-4-yl]methanamine dihydrochloride
KM: 0.004 mM for 4-aminomethylpyridine dihydrochloride; 0.557 mM for benzylamine
Source tissue: kidney
Names used: DAO

Moosavi-Movahedi, A.A.; Amani, M.; Moosavi-Nejad, S.Z.; Hashemnia, S.; Ahmad, F.; Floris, G.; Mura, A.; Rezaei-Tavirani, M.; Hakimelahi, G.H.; Saboury, A.A.; Yousefi, R. Thermal dissection of lentil seedling amine oxidase domains by differential scanning calorimetry (2007), Biosci. Biotechnol. Biochem., 71, 1644-1649.
Organisms: Lens culinaris
Substrates and products: putrescine + H2O + O2 -> ?
Inhibitors (-): aminoguanidine
Source tissue: seedling
Post-translational modification: glycoprotein (deglycosylation has no effect on the thermal stability of the enzyme)
Thermal stability: deglycosylation has no effect on the thermal stability of the enzyme. Aminoguanidine raises the stability of the protein; 65 °C (Tm-value of native enzyme); 69 °C (Tm-value of aminoguanidine-inhibited enzyme)
Names used: LSAO

Garcia-Martin, E.; Ayuso, P.; Martinez, C.; Agundez, J.A. Improved analytical sensitivity reveals the occurrence of gender-related variability in diamine oxidase enzyme activity in healthy individuals (2007), Clin. Biochem., 40, 1339-1341.
Organisms: Homo sapiens
Substrates and products: cadaverine + H2O + O2 -> ?
Source tissue: blood serum (the mean activity is 7.59 U/l for women and 2.38 U/l for men. Gender is a major determinant for DAO activity in healthy subjects)
Names used: DAO

Rajtar, S.; Irman-Florjanc, T. Amitriptyline affects histamine-N-methyltransferase and diamine oxidase activity in rats and guinea pigs (2007), Eur. J. Pharmacol., 574, 201-208.
Organisms: Cavia porcellus, Rattus norvegicus
Source tissue: blood plasma (amitriptyline at 0.03, 0.05, 0.1 and 0.5 mM concentrations lower enzyme activity in the plasma of the heparinised rat by 14, 22, 23 and 28%, respectively) [Rattus norvegicus]; blood plasma (in vitro treatment with 100 nM, 0.05, 0.1 and 0.5 mM amitriptyline increases the guinea pig plasma diamine oxidase activity by 5, 7, 17 and 11%, respectively) [Cavia porcellus]

Mura, A.; Anedda, R.; Pintus, F.; Casu, M.; Padiglia, A.; Floris, G.; Medda, R. An important lysine residue in copper/quinone-containing amine oxidases (2007), FEBS J., 274, 2585-2595.
Organisms: Bos taurus, Euphorbia characias, Lens culinaris, Pisum sativum, Sus scrofa
Substrates and products: benzylamine + H2O + O2 -> benzaldehyde + NH3 + H2O2 [Sus scrofa, Bos taurus, Pisum sativum, Lens culinaris, Euphorbia characias]; cadaverine + H2O + O2 -> ? [Sus scrofa]; putrescine + H2O + O2 -> ? [Pisum sativum, Euphorbia characias]; putrescine + H2O + O2 -> ? (catalytic activity of xenon-treated LSAO towards putrescine is about 40% of that of the native LSAO) [Lens culinaris]; spermine + H2O + O2 -> ? [Bos taurus]
Inhibitors (-): 1,4-diamino-2-butyne [Bos taurus, Euphorbia characias, Lens culinaris, Pisum sativum, Sus scrofa]
KM: 0.1 mM for spermine [Bos taurus]; 0.1 mM for cadaverine [Sus scrofa]; 0.12 mM for benzaldehyde [Sus scrofa]; 0.2 mM for putrescine [Pisum sativum]; 0.23 mM for cadaverine (xenon-treated enzyme) [Sus scrofa]; 0.24 mM for putrescine [Lens culinaris]; 0.25 mM for benzaldehyde (xenon-treated enzyme) [Sus scrofa]; 0.4 mM for benzaldehyde (xenon-treated enzyme) [Euphorbia characias]; 0.45 mM for benzaldehyde [Pisum sativum, Lens culinaris]; 0.45 mM for benzaldehyde (xenon-treated enzyme) [Pisum sativum]; 0.46 mM for benzaldehyde (xenon-treated enzyme) [Lens culinaris]; 1.4 mM for putrescine (xenon-treated enzyme) [Lens culinaris]; 1.5 mM for putrescine (xenon-treated enzyme) [Pisum sativum]; 1.9 mM for putrescine (xenon-treated enzyme) [Euphorbia characias]; 2.2 mM for benzaldehyde [Bos taurus]
kcat: 0.046 s-1 for benzaldehyde (xenon-treated enzyme) [Sus scrofa]; 0.17 s-1 for benzaldehyde (xenon-treated enzyme) [Euphorbia characias]; 0.23 s-1 for benzaldehyde [Sus scrofa]; 0.35 s-1 for benzaldehyde [Bos taurus]; 0.5 s-1 for benzaldehyde [Pisum sativum]; 0.5 s-1 for benzaldehyde (xenon-treated enzyme) [Pisum sativum]; 0.9 s-1 for benzaldehyde (xenon-treated enzyme) [Lens culinaris]; 0.9 s-1 for cadaverine (xenon-treated enzyme) [Sus scrofa]; 1 s-1 for benzaldehyde [Lens culinaris]; 1 s-1 for spermine [Bos taurus]; 4.5 s-1 for cadaverine [Sus scrofa]; 13.3 s-1 for putrescine (xenon-treated enzyme) [Euphorbia characias]; 53.2 s-1 for putrescine (xenon-treated enzyme) [Pisum sativum]; 62 s-1 for putrescine (xenon-treated enzyme) [Lens culinaris]; 140 s-1 for putrescine [Pisum sativum]; 155 s-1 for putrescine [Lens culinaris]
Source tissue: blood serum [Bos taurus]; kidney [Sus scrofa]; seedling [Pisum sativum]
Names used: BSAO [Bos taurus]; ELAO [Euphorbia characias]; LSAO [Lens culinaris]; PKAO [Sus scrofa]; PSAO [Pisum sativum]

Maintz, L.; Schwarzer, V.; Bieber, T.; van der Ven, K.; Novak, N. Effects of histamine and diamine oxidase activities on pregnancy: a critical review (2008), Hum. Reprod. Update, 14, 485-495.
Organisms: Homo sapiens
Source tissue: placenta
Application: medicine (the balance between histamine and DAO seems to be crucial for an uncomplicated course of pregnancy. Reduced DAO activities are found in multiple heterogeneous complications of pregnancy such as diabetes, threatened and missed abortion and trophoblastic disorders. Low activities of the histamine-degrading enzyme DAO might indicate high-risk pregnancies, although high intra- and interindividual variations limit its value as a screening tool)
Names used: DAO

Legleiter, L.R.; Spears, J.W. Plasma diamine oxidase: a biomarker of copper deficiency in the bovine (2007), J. Anim. Sci., 85, 2198-2204.
Organisms: Bos taurus
Source tissue: blood plasma (determination of fresh plasma diamine oxidase activity may serve as an effective tool to diagnose Cu deficiency in the bovine)
Application: medicine (determination of fresh plasma diamine oxidase activity may serve as an effective tool to diagnose Cu deficiency in the bovine)
Names used: DAO

Pietrangeli, P.; Federico, R.; Mondovi, B.; Morpurgo, L. Substrate specificity of copper-containing plant amine oxidases (2007), J. Inorg. Biochem., 101, 997-1004.
Organisms: Lathyrus cicera, Pisum sativum
Substrates and products: 2-aminoethylpyridine + H2O + O2 -> pyridin-2-ylacetaldehyde + NH3 + H2O2 [Lathyrus cicera]; 2-aminomethylpyridine + H2O + O2 -> 2-formylpyridine + NH3 + H2O2 [Lathyrus cicera]; 3-aminomethylpyridine + H2O + O2 -> 3-formylpyridine + NH3 + H2O2 [Lathyrus cicera]; 4-aminomethylpyridine + H2O + O2 -> 4-formylpyridine + NH3 + H2O2 [Pisum sativum, Lathyrus cicera]; agmatine + H2O + O2 -> ? + NH3 + H2O2 [Lathyrus cicera]; benzylamine + H2O + O2 -> benzaldehyde + NH3 + H2O2 [Pisum sativum, Lathyrus cicera]; cadaverine + H2O + O2 -> ? + NH3 + H2O2 [Lathyrus cicera]; histamine + H2O + O2 -> (imidazol-4-yl)acetaldehyde + NH3 + H2O2 [Lathyrus cicera]; phenylethylamine + H2O + O2 -> phenylethanal + NH3 + H2O2 [Pisum sativum, Lathyrus cicera]; putrescine + H2O + O2 -> ? + NH3 + H2O2 [Pisum sativum, Lathyrus cicera]; spermidine + H2O + O2 -> ? + NH3 + H2O2 [Pisum sativum, Lathyrus cicera]; spermine + H2O + O2 -> ? + NH3 + H2O2 [Lathyrus cicera]; tyramine + H2O + O2 -> 4-hydroxyphenylacetaldehyde + NH3 + H2O2 [Pisum sativum, Lathyrus cicera]
KM: 0.005 mM for 2-aminomethylpyridine (pH 8.5, 25°C) [Lathyrus cicera]; 0.017 mM for agmatine (pH 8.5, 25°C) [Lathyrus cicera]; 0.019 mM for putrescine (pH 8.5, 25°C) [Pisum sativum]; 0.022 mM for spermidine (pH 8.5, 25°C) [Pisum sativum]; 0.029 mM for spermidine (pH 8.5, 25°C) [Lathyrus cicera]; 0.031 mM for 2-aminomethylpyridine (pH 7.2, 25°C) [Lathyrus cicera]; 0.046 mM for putrescine (pH 8.5, 25°C) [Lathyrus cicera]; 0.051 mM for 2-aminoethylpyridine (pH 8.5, 25°C) [Lathyrus cicera]; 0.06 mM for cadaverine (pH 8.5, 25°C) [Lathyrus cicera]; 0.065 mM for putrescine (pH 7.2, 25°C) [Pisum sativum]; 0.091 mM for histamine (pH 8.5, 25°C) [Lathyrus cicera]; 0.1 mM for benzylamine (pH 7.2, 25°C) [Pisum sativum]; 0.1 mM for cadaverine (pH 7.2, 25°C) [Lathyrus cicera]; 0.1 mM for 4-aminomethylpyridine (pH 7.2, 25°C) [Lathyrus cicera]; 0.12 mM for tyramine (pH 7.2, 25°C) [Pisum sativum]; 0.13 mM for Phenylethylamine (pH 7.2, 25°C) [Pisum sativum]; 0.16 mM for 2-aminoethylpyridine (pH 7.2, 25°C) [Lathyrus cicera]; 0.21 mM for 3-aminomethylpyridine (pH 8.5, 25°C) [Lathyrus cicera]; 0.25 mM for tyramine (pH 8.5, 25°C) [Pisum sativum]; 0.27 mM for spermine (pH 8.5, 25°C) [Lathyrus cicera]; 0.27 mM for putrescine (pH 7.2, 25°C) [Lathyrus cicera]; 0.28 mM for benzylamine (pH 8.5, 25°C) [Pisum sativum]; 0.29 mM for benzylamine (pH 7.2, 25°C) [Lathyrus cicera]; 0.33 mM for benzylamine (pH 8.5, 25°C) [Lathyrus cicera]; 0.4 mM for spermidine (pH 7.2, 25°C) [Pisum sativum]; 0.41 mM for 4-aminomethylpyridine (pH 7.2, 25°C) [Pisum sativum]; 0.45 mM for 4-aminomethylpyridine (pH 8.5, 25°C) [Pisum sativum]; 0.48 mM for 4-aminomethylpyridine (pH 8.5, 25°C) [Lathyrus cicera]; 0.49 mM for agmatine (pH 7.2, 25°C) [Lathyrus cicera]; 0.58 mM for 3-aminomethylpyridine (pH 7.2, 25°C) [Lathyrus cicera]; 0.63 mM for spermine (pH 7.2, 25°C) [Lathyrus cicera]; 0.69 mM for tyramine (pH 8.5, 25°C) [Lathyrus cicera]; 0.79 mM for histamine (pH 7.2, 25°C) [Lathyrus cicera]; 1.2 mM for Phenylethylamine (pH 7.2, 25°C) [Lathyrus cicera]; 1.3 mM for Phenylethylamine (pH 8.5, 25°C) [Pisum sativum]; 1.4 mM for Phenylethylamine (pH 8.5, 25°C) [Lathyrus cicera]; 2.1 mM for spermidine (pH 7.2, 25°C) [Lathyrus cicera]; 3.1 mM for tyramine (pH 7.2, 25°C) [Lathyrus cicera]
kcat: 0.16 s-1 for 2-aminomethylpyridine (pH 8.5, 25°C) [Lathyrus cicera]; 0.47 s-1 for 2-aminomethylpyridine (pH 7.2, 25°C) [Lathyrus cicera]; 0.97 s-1 for 2-aminoethylpyridine (pH 7.2, 25°C) [Lathyrus cicera]; 1.03 s-1 for 2-aminoethylpyridine (pH 8.5, 25°C) [Lathyrus cicera]; 2.8 s-1 for benzylamine (pH 7.2, 25°C) [Pisum sativum]; 2.93 s-1 for histamine (pH 8.5, 25°C) [Lathyrus cicera]; 3 s-1 for 4-aminomethylpyridine (pH 7.2, 25°C) [Lathyrus cicera]; 3.53 s-1 for 3-aminomethylpyridine (pH 8.5, 25°C) [Lathyrus cicera]; 3.7 s-1 for benzylamine (pH 7.2, 25°C) [Lathyrus cicera]; 3.72 s-1 for 4-aminomethylpyridine (pH 8.5, 25°C) [Lathyrus cicera]; 3.9 s-1 for 4-aminomethylpyridine (pH 7.2, 25°C) [Pisum sativum]; 4.45 s-1 for benzylamine (pH 8.5, 25°C) [Lathyrus cicera]; 4.46 s-1 for 4-aminomethylpyridine (pH 8.5, 25°C) [Pisum sativum]; 4.87 s-1 for benzylamine (pH 8.5, 25°C) [Pisum sativum]; 6.5 s-1 for agmatine (pH 8.5, 25°C) [Lathyrus cicera]; 7.6 s-1 for 3-aminomethylpyridine (pH 7.2, 25°C) [Lathyrus cicera]; 9.6 s-1 for tyramine (pH 8.5, 25°C) [Pisum sativum]; 10.3 s-1 for histamine (pH 7.2, 25°C) [Lathyrus cicera]; 10.6 s-1 for Phenylethylamine (pH 7.2, 25°C) [Pisum sativum]; 10.7 s-1 for spermine (pH 8.5, 25°C) [Lathyrus cicera]; 11.1 s-1 for tyramine (pH 8.5, 25°C) [Lathyrus cicera]; 15.8 s-1 for Phenylethylamine (pH 7.2, 25°C) [Lathyrus cicera]; 27.7 s-1 for tyramine (pH 7.2, 25°C) [Pisum sativum]; 28.3 s-1 for spermine (pH 7.2, 25°C) [Lathyrus cicera]; 29.8 s-1 for spermidine (pH 8.5, 25°C) [Lathyrus cicera]; 30.9 s-1 for Phenylethylamine (pH 8.5, 25°C) [Lathyrus cicera]; 32.9 s-1 for tyramine (pH 7.2, 25°C) [Lathyrus cicera]; 39.8 s-1 for Phenylethylamine (pH 8.5, 25°C) [Pisum sativum]; 42.2 s-1 for spermidine (pH 8.5, 25°C) [Pisum sativum]; 45.9 s-1 for agmatine (pH 7.2, 25°C) [Lathyrus cicera]; 66.5 s-1 for putrescine (pH 8.5, 25°C) [Pisum sativum]; 67.2 s-1 for putrescine (pH 8.5, 25°C) [Lathyrus cicera]; 72.8 s-1 for cadaverine (pH 8.5, 25°C) [Lathyrus cicera]; 100 s-1 for spermidine (pH 7.2, 25°C) [Lathyrus cicera]; 115 s-1 for spermidine (pH 7.2, 25°C) [Pisum sativum]; 159 s-1 for cadaverine (pH 7.2, 25°C) [Lathyrus cicera]; 262 s-1 for putrescine (pH 7.2, 25°C) [Lathyrus cicera]; 281 s-1 for putrescine (pH 7.2, 25°C) [Pisum sativum]
Source tissue: seedling [Pisum sativum, Lathyrus cicera]
Names used: LCAO [Lathyrus cicera]; PSAO [Pisum sativum]

Sebela, M.; Tylichova, M.; Pec, P. Inhibition of diamine oxidases and polyamine oxidases by diamine-based compounds (2007), J. Neural Transm., 114, 793-798.
Organisms: Pisum sativum, Sus scrofa
Substrates and products: 1,5-diamino-3-oxapentane + H2O + O2 -> ? (the relative reaction rate with is 13% of that with putrescine) [Pisum sativum]; 1,8-diamino-3,6-dioxaoctane + H2O + O2 -> ? (the relative reaction rate with is 20% of that with putrescine) [Pisum sativum]; 2-hydroxycadaverine + H2O + O2 -> ? [Sus scrofa, Pisum sativum]; 2-hydroxyputrescine + H2O + O2 -> ? [Sus scrofa, Pisum sativum]; 3-hydroxycadaverine + H2O + O2 -> ? [Sus scrofa, Pisum sativum]
Inhibitors (-): 1,4-Diamino-2-butanone (potent reversible inhibitors) [Pisum sativum, Sus scrofa]; 1,5-Diamino-3-pentanone (potent reversible inhibitors) [Pisum sativum, Sus scrofa]; 1,6-diamino-3-azahexane (competitive) [Pisum sativum]; 1,8-diamino-3,6-dioxaoctane [Pisum sativum]; diaminoacetone (0.1 mM, significant inhibition) [Pisum sativum, Sus scrofa]; diethylenetriamine (powerful noncompetitive inhibitor) [Pisum sativum]; triethylenetetramine (powerful inhibitor) [Pisum sativum]
Ki: 0.000015 mM for 1,5-Diamino-3-pentanone [Pisum sativum]; 0.0001 mM for 1,4-Diamino-2-butanone [Sus scrofa, Pisum sativum]; 0.0006 mM for triethylenetetramine [Pisum sativum]; 0.0018 mM for 1,5-Diamino-3-pentanone [Sus scrofa]; 0.007 mM for diethylenetriamine [Pisum sativum]; 0.012 mM for 1,6-diamino-3-azahexane [Pisum sativum]; 0.32 mM for 1,8-diamino-3,6-dioxaoctane [Pisum sativum]
KM: 0.2 mM for 1,5-diamino-3-oxapentane [Pisum sativum]
Source tissue: kidney [Sus scrofa]; seedling [Pisum sativum]
Names used: DAO [Sus scrofa, Pisum sativum]

ORourke, A.M.; Wang, E.Y.; Miller, A.; Podar, E.M.; Scheyhing, K.; Huang, L.; Kessler, C.; Gao, H.; Ton-Nu, H.T.; Macdonald, M.T.; Jones, D.S.; Linnik, M.D. Anti-inflammatory effects of LJP 1586 [Z-3-fluoro-2-(4-methoxybenzyl)allylamine hydrochloride], an amine-based inhibitor of semicarbazide-sensitive amine oxidase activity (2008), J. Pharmacol. Exp. Ther., 324, 867-875.
Organisms: Homo sapiens
Protein: recombinant
Substrates and products: benzylamine + H2O + O2 -> benzaldehyde + NH3 + H2O2
Inhibitors (-): (Z)-3-fluoro-2-(4-methoxybenzyl)allylamine hydrochloride (i.e. LJP 1586. Potent, specific, and orally available inhibitor of SSAO activity is an effective anti-inflammatory compound in vivo)
IC50: 0.096 mM for (Z)-3-fluoro-2-(4-methoxybenzyl)allylamine hydrochloride
Names used: DAO

Ayuso, P.; Garcia-Martin, E.; Martinez, C.; Agundez, J.A. Genetic variability of human diamine oxidase: occurrence of three nonsynonymous polymorphisms and study of their effect on serum enzyme activity (2007), Pharmacogenet. Genomics, 17, 687-693.
Organisms: Homo sapiens
Source tissue: blood serum (variant ABP1 alleles leading to the amino-acid substitutions Thr16Met, Ser332Phe and His645Asp are identified with frequencies of 25.4, 6.3 and 30.6%, respectively. Over 70% of the population carry at least one amino-acid substitution. Individuals carrying the 645Asp amino acid display lower serum diamine oxidase activity as compared with noncarriers with a significant gene-dose effect. This is due to an increase in the Michaelis-Menten constant. Individuals heterozygous for 645Asp show Vmax/Km values of 66% and homozygous 51% as compared with noncarriers. The effect of the 16Met variant allele is lower and that of the rarest allele 332Phe is negligible)

Heim, W.G.; Sykes, K.A.; Hildreth, S.B.; Sun, J.; Lu, R.H.; Jelesko, J.G. Cloning and characterization of a Nicotiana tabacum methylputrescine oxidase transcript (2006), Phytochemistry, 68, 454-463.
Organisms: Nicotiana tabacum
Substrates and products: 1,3-diaminopropane + H2O + O2 -> 3-aminopropanal + NH3 + H2O2; 1,4-diaminobutane + H2O + O2 -> 4-aminobutanal + NH3 + H2O2; cadaverine + H2O + O2 -> 5-aminopentanal + NH3 + H2O2; N-methylputrescine + H2O + O2 -> 4-(methylamino)butanal + NH3 + H2O2
KM: the kinetic properties of the MPO1 enzyme may play an important role in determining the pyridine alkaloid profiles observed in tobacco roots; 0.19 mM for N-methylputrescine (Vmax: 28.8 nkat, pH and temperature not specified in the publication); 0.35 mM for 1,3-diaminopropane (Vmax: 11.3 nkat, pH and temperature not specified in the publication); 0.76 mM for 1,4-diaminobutane (Vmax: 11.1 nkat, pH and temperature not specified in the publication); 1.79 mM for cadaverine (Vmax: 5.2 nkat, pH and temperature not specified in the publication)
Function: physiological function (the oxidative deamination is an essential step in both pyridine and tropane alkaloid biosynthesis. MPO is part of a multigene family)
Source tissue: hairy root culture
Molecular weight: 106000 Da (thioredoxin-His6-MPO1 fusion protein)
Cloning: expressed in Escherichia coli Rosetta cells as a recombinant thioredoxin-His6-MPO1 fusion protein, using the plasmid pJGJ389. The recombinant MPO1 protein utilizes N-methylputrescine more efficiently than other diamines, a homology-based cloning strategy
Names used: methylputrescine oxidase; MPO; pWGH15

Xing, S.G.; Jun, Y.B.; Hau, Z.W.; Liang, L.Y. Higher accumulation of gamma-aminobutyric acid induced by salt stress through stimulating the activity of diamine oxidases in Glycine max (L.) Merr. roots (2007), Plant Physiol. Biochem., 45, 560-566.
Organisms: Glycine max
Protein: (L.) Merr. cultivar Suxie-1
Inhibitors (-): aminoguanidine
Source tissue: root (salt stress strongly promotes DAO activity to stimulate PA degradation)

Masini, E.; Cuzzocrea, S.; Bani, D.; Mazzon, E.; Muja, C.; Mastroianni, R.; Fabrizi, F.; Pietrangeli, P.; Marcocci, L.; Mondovi, B.; Mannaioni, P.F.; Federico, R. Beneficial effects of a plant histaminase in a rat model of splanchnic artery occlusion and reperfusion (2007), Shock, 27, 409-415.
Organisms: Lathyrus cicera
Source tissue: seedling
Application: medicine (histaminase exerts a clear-cut protective effect in splanchnic artery occlusion/reperfusion-induced splanchnic injury, likely caused by oxidative catabolism of proinflammatory histamine and antioxidant effects resulting in hindrance of free radicalYmediated tissue injury, endothelial dysfunction, and leukocyte recruitment. Histaminase could be used therapeutically in intestinal ischemia)
Names used: histaminase

Duan, J.; Li, J.; Guo, S.; Kang, Y. Exogenous spermidine affects polyamine metabolism in salinity-stressed Cucumis sativus roots and enhances short-term salinity tolerance (2008), J. Plant Physiol., 165, 1620-1635.
Organisms: Cucumis sativus
Protein: cultivar Changchun mici and Jinchun no. 2
Natural substrates and products: polyamine degradation via DAO produces DELTA1-pyrroline, DELTA1-pyrroline can be catabolized to gamma-aminobutyric acid, which is converted via transamination and oxidation to succinate and successively introduced in the Krebs cycle.
Activators (+): NaCl (in comparison to cultivar Jinchun no. 2, cultivar Changchun mici shows an increase in diamine oxidase activity as well as free spermidine and spermine, soluble conjugated and insoluble bound putrescine, spermidine and spermine contents in the roots during exposure to salinity (50 mM NaCl).)
Specific activity: DAO activity is determined by measuring of H2O2 gneration, a product of the polyamine oxidation. Samples are homogenized in 0.1 M potassium phosphate buffer, pH 6.5. Homogenate is centrifuged and the supernatant is used for assay. Reaction mixture contains 2.5 ml of 0.1 M potassium phosphate, pH 6.5, 0.2 ml 4-aminoantipyrine/N,N-dimethylaniline reaction solutions, 0.1 ml of horseradish peroxidase (250 U/ml) and 0.2 ml of the enzyme extract. The reaction is initiated by the addition of 15 microL of putrescine. Salinity stress (50 mM NaCl) causes a significant increase in DAO activity in cultivar Changchun mici roots but only a slight increase in cultivar Jinchun no. 2 roots. When salinity stress is combined with exogenous spermidine treatment, DAO activity increases in cultivar Jinchun no. 2, but only slightly in cv. Changchun mici.
Source tissue: root
Names used: DAO; Diamine oxidase

Langley, D.B.; Trambaiolo, D.M.; Duff, A.P.; Dooley, D.M.; Freeman, H.C.; Guss, J.M. Complexes of the copper-containing amine oxidase from Arthrobacter globiformis with the inhibitors benzylhydrazine and tranylcypromine (2008), Acta Crystallogr. Sect. F, 64, 577-583.
Organisms: Arthrobacter globiformis
Cofactors: 2,4,5-trihydroxyphenylalanine quinone
Inhibitors (-): benzylhydrazine; tranylcypromine
Crystal structure: complexes of amine oxidase with the inhibitors benzylhydrazine and tranylcypromine are refined at 1.86 and 1.65 A resolution, respectively. Both inhibitors form covalent adducts with the 2,4,5-trihydroxyphenylalanine quinone cofactor. Tyrosine residue 296, proposed to act as a gate to the AGAO active site, is in its open conformation
Cloning: AGAO is overexpressed recombinantly as a C-terminal Strep-tagII fusion protein
Names used: AGAO; Amine oxidase

Kofler, H.; Aberer, W.; Deibl, M.; Hawranek, T.; Klein, G.; Reider, N.; Fellner, N. Diamine oxidase (DAO) serum activity: Not a useful marker for diagnosis of histamine intolerance (2009), Allergo J., 32, 105-109.
Organisms: Homo sapiens
Source tissue: blood serum
Application: diagnostics (clinical impact of a commercial radioimmunoassay for determination of DAO activity for the diagnosis of histamine intolerance is evaluated in a prospective, multicentre study in 207 adult patients. No correlation between diamine oxidase serum levels and clinical status is be found)
Names used: DAO; Diamine oxidase

McGrath, A.P.; Hilmer, K.M.; Collyer, C.A.; Shepard, E.M.; Elmore, B.O.; Brown, D.E.; Dooley, D.M.; Guss, J.M. Structure and inhibition of human diamine oxidase (2009), Biochemistry, 48, 9810-9822.
Organisms: Homo sapiens
Protein: AOC1 (P19801) (in human three functioning genes exist that encode copper-containing amine oxidases)
Substrates and products: putrescine + H2O + O2 -> ?
Cofactors: topaquinone
Metals and ions: Ca2+ (enzmye contains 2 Ca2+-binding sites per subunit); copper (enzyme binds Cu)
Inhibitors (-): 4,4'-(pentane-1,5-diylbis(oxy))dibenzimidamide (noncompetitive inhibition); Berenil (mixed inhibition); cimetidine (mixed inhibition); clonidine (mixed inhibition); isoniazid (noncompetitive inhibition); Pentamidine (mixed inhibition)
Ki: 0.0011 mM for 4,4'-(pentane-1,5-diylbis(oxy))dibenzimidamide; 0.013 mM for Berenil; 0.09 mM for cimetidine; 0.1 mM for clonidine; 0.29 mM for Pentamidine; 0.9 mM for isoniazid
Post-translational modification: glycoprotein (putative N-glycosylation sites: Asn110, Asn538, and Asn745)
Subunits: homodimer (crystal structure)
pH optimum: 7.2 (assay at)
Temperature optimum: 37 °C (assay at)
Crystal structure: the structure of the native enzyme is determined by X-ray crystallography to a resolution of 1.8 A. The homodimeric structure has the archetypal amine oxidase fold. Two active sites, one in each subunit, are characterized by the presence of a copper ion and a topaquinone residue formed. Substrate binding pocket and entry channel of hDAO are distinctly different from other amine oxidases in accord with the different substrate specificities. The structures of two inhibitor complexes of hDAO, berenil and pentamidine, are refined to resolutions of 2.1 and 2.2 A, respectively. They bind noncovalently in the active-site channel. The inhibitor binding suggests that an aspartic acid residue, conserved in all diamine oxidases but absent from other amine oxidases, is responsible for the diamine specificity by interacting with the second amino group of preferred diamine substrates
Cloning: cloned and expressed in Drosophila S2 cells
Names used: Diamine oxidase; hDAO

Mukherjee, A.; Smirnov, V.V.; Lanci, M.P.; Brown, D.E.; Shepard, E.M.; Dooley, D.M.; Roth, J.P. Inner-sphere mechanism for molecular oxygen reduction catalyzed by copper amine oxidases (2008), J. Am. Chem. Soc., 130, 9459-9473.
Organisms: Pisum sativum
Protein: PSAO (Q42432)
Reaction and mechanism: histamine + H2O + O2 = (imidazol-4-yl)acetaldehyde + NH3 + H2O2 (a mechanistic proposal for O2 reduction is advanced on the basis of thermodynamic considerations together with kinetic studies, the identification of steady-state intermediates, and the analysis of competitive oxygen kinetic isotope effects. The 18O kinetic isotope effect: 1.0136 at pH 7.2 is independent of temperature from 5°C to 47°C and insignificantly changed to 1.0122 upon raising the pH to 9, thus indicating the absence of kinetic complexity)
Substrates and products: benzylamine + H2O + O2 -> benzaldehyde + NH3 + H2O2; putrescine + H2O + O2 -> ?
Cofactors: 2,4,5-trihydroxyphenylalanine quinone (it is shown that PSAO exists predominantly in the Cu(I), topaquinone semiquinone state)
Metals and ions: copper (enzyme binds Cu. It is shown that PSAO exists predominantly in the Cu(I), topaquinone semiquinone state)
KM: 0.00037 mM for O2 (reaction performed with benzylamine. KM value is too low to be measurable. Therefore, it is calculated from KCAT_KM with putrescine); 0.0446 mM for O2 (reaction performed with putrescine); 0.14 mM for putrescine; 0.322 mM for benzylamine
kcat: 0.75 s-1 for benzylamine; 91.5 s-1 for putrescine
kcat/KM: 2100 mM-1 s-1 for O2 (determined with putrescine)
Subunits: homodimer
pH optimum: 7.2 (assay at)
Temperature optimum: 22 °C (assay at)
Purification: isolated in 98% purity
Names used: Copper amine oxidase; pea seedling amine oxidase; PSAO

Nau, W.M.; Ghale, G.; Hennig, A.; Bakirci, H.; Bailey, D.M. Substrate-selective supramolecular tandem assays: monitoring enzyme inhibition of arginase and diamine oxidase by fluorescent dye displacement from calixarene and cucurbituril macrocycles (2009), J. Am. Chem. Soc., 131, 11558-11570.
Organisms: Sus scrofa
Substrates and products: cadaverine + H2O + O2 -> 5-aminopentanal + NH3 + H2O2
Inhibitors (-): KCN
IC50: 0.21 mM for KCN
Source tissue: kidney (enzyme isolated from)
pH optimum: 7.4 (assay at)
Temperature optimum: 37 °C (assay at)
Application: biotechnology (supramolecular tandem assays exploit the dynamic binding of a fluorescent dye with a macrocyclic host in competition with the binding of the substrate and product. Two examples of enzymatic reactions were investigated: the hydrolysis of arginine to ornithine catalyzed by arginase and the oxidation of cadaverine to 5-aminopentanal by diamine oxidase, in which the substrates have a higher affinity to the macrocycle than the products (substrate-selective assays). The depletion of the substrate allows the fluorescent dye to enter the macrocycle in the course of the enzymatic reaction, which leads to the desired fluorescence response. For arginase, p-sulfonatocalix[4]arene is used as the macrocycle, and for diamine oxidase, cucurbit[7]uril (CB7) is used. An additional reporter pair, namely cucurbit[7]uril (CB7)/acridine orange (AO) is applied and the potential of tandem assays for inhibitor screening is demonstrated)
Names used: Amine oxidase